1-palmitoyl-2-acyl-sn-glycero-3-phosphocholine:lipid-IVA palmitoyltransferase
KEGG reaction R12187

Equation:
Palmitoylphosphatidylcholine + 2,3,2'3'-Tetrakis(3-hydroxytetradecanoyl)-D-glucosaminyl-1,6-beta-D-glucosamine 1,4'-bisphosphate <=> 2-Acyl-sn-glycero-3-phosphocholine + Lipid IVB

Compounds:
Palmitoylphosphatidylcholine (C03889, C25H49NO8PR)
2-Acyl-sn-glycero-3-phosphocholine (C04233, C9H20NO7PR)
2,3,2'3'-Tetrakis(3-hydroxytetradecanoyl)-D-glucosaminyl-1,6-beta-D-glucosamine 1,4'-bisphosphate (C04919, C68H130N2O23P2)
Lipid IVB (C21982, C84H160N2O24P2)

Substrate-product pairs:
2,3,2'3'-Tetrakis(3-hydroxytetradecanoyl)-D-glucosaminyl-1,6-beta-D-glucosamine 1,4'-bisphosphate / Lipid IVB (RC00037)
Palmitoylphosphatidylcholine / 2-Acyl-sn-glycero-3-phosphocholine (RC00041)

Pathways:
Lipopolysaccharide biosynthesis (map00540)

Enzymes:
lipid IVA palmitoyltransferase (EC 2.3.1.251)

Orthologs:
lipid IVA palmitoyltransferase (pagP, crcA, K12973): E. coli pagP

Cross-references:
RHEA: 46871
